Caption: 2′‐FL biosynthesis model (de novo or salvage pathway) in engineered E. coli. The genes in purple denote overexpressed enzymes, and the genes in red denote the inactivated enzymes. The abbreviations of the enzymes are as follows: manA, mannose‐6‐phosphate isomerase; manB, phosphomannomutase; manC, α‐D‐mannose‐1‐phosphate guanyltransferase; gmd, GDP‐D‐mannose‐4,6‐ehydratase; wcaG, GDP‐l‐fucose synthetase; wcaJ, UDP‐glucose lipid carrier transferase; lacZ, β‐galactosidase; zwf, glucose‐6‐phosphate dehydrogenase; Gsk, guanosine‐inosine kinase; GuaB, IMP dehydrogenase; GuaA, GMP synthetase; GuaC, GMP reductase; Gmk, guanylate kinase; Ndk, nucleotide diphosphate kinase; PntAB, membrane‐bound transhydrogenase and UdhA, soluble transhydrogenase.
Paper: Metabolic engineering strategies of de novo pathway for enhancing 2′‐fucosyllactose synthesis in Escherichia coli . Mengli Li, et al. Microb Biotechnol. 2022 May;15(5):1561-1573. PMC9049618, F1
Pathway figure: Metabolic engineering strategies of de novo pathway for enhancing 2′‐fucosyllactose synthesis in Escherichia coli
